# MXI1 (MAX interactor 1, dimerization protein)

Organism: Homo sapiens
Source: TRRUST v2
Content: regulatory links found by sentence-based text mining and checked by hand

Repressed targets (1):
- MYC (MYC proto-oncogene, bHLH transcription factor): PMID 8838813

Targets, direction not stated (1):
- MYCN (MYCN proto-oncogene, bHLH transcription factor): PMID 15382088
